Regulon: NtrC regulon
Species: Escherichia coli K-12 MG1655
Database: RegulonDB 14.5
Description: Under nitrogen (N)-limiting conditions, the NtrC transcriptional dual regulator regulates genes involved in the assimilation of nitrogen and in the minimization of the slow growth caused by the N-limited condition. Through a cascade of events NtrC appears to regulate as much as 2% of the genome, and many of these genes encode transport systems for nitrogen-containing compounds NtrC belongs to the two-component system NtrB/NtrC and is a member of the σ54-dependent activator family, whose homologues are widely distributed in bacteria. Both genes glnG, encoding the response regulator (NtrC, also called NRI), and glnL, encoding the sensor kinase (NtrB, also called NRII), are organized in the operon glnALG. glnA encodes a glutamine synthetase .
Encoded by: glnG
Also called: GlnT; GlnG; NtrC; NtrC response regulator
Active forms: NtrC phosphorylated dimer, NtrC-Pasp
Effectors bound in the interactions listed: phosphorylated dimer, Pasp
Regulator type: transcription factor
Targets: 53 genes (45 activated, 3 repressed, 5 both)
Site symmetry: inverted-repeat
Sequences: binding site in capitals, flanks in lower case

Regulated transcription units and genes:
- argT-hisJQMP (promoter argTp, sigma54): argT, lysine/arginine/ornithine ABC transporter periplasmic binding protein; hisJ, histidine ABC transporter periplasmic binding protein; hisQ, lysine/arginine/ornithine ABC transporter / histidine ABC transporter, membrane subunit HisQ; hisM, lysine/arginine/ornithine ABC transporter / histidine ABC transporter, membrane subunit HisM; hisP, lysine/arginine/ornithine ABC transporter / histidine ABC transporter, ATP binding subunit
    activator when bound to phosphorylated dimer at -83.0 from the transcription start; strong evidence (high-throughput 3d-seq dna-protein interaction mapping evidence; automated inference based on similarity to consensus sequences; gene expression analysis; chip-seq evidence used in manual assertion). PMID 11121068, 28061857, 35650286
    activator when bound to phosphorylated dimer at -190.0 from the transcription start; strong evidence (high-throughput 3d-seq dna-protein interaction mapping evidence; automated inference based on similarity to consensus sequences; gene expression analysis; chip-seq evidence used in manual assertion). PMID 11121068, 28061857, 35650286
- ddpXABCDF (promoter ddpXp1, sigma54): ddpX, D-alanyl-D-alanine dipeptidase; ddpA, putative D,D-dipeptide ABC transporter periplasmic binding protein; ddpB, putative D,D-dipeptide ABC transporter membrane subunit DdpB; ddpC, putative D,D-dipeptide ABC transporter membrane subunit DdpC; ddpD, putative D,D-dipeptide ABC transporter ATP-binding subunit DdpD; ddpF, putative D,D-dipeptide ABC transporter ATP-binding subunit DdpF
    activator when bound to Pasp, site tgcactacgcTGCACAAATGTTGATCAaaagttaaaa at -88.0 from the transcription start; weak evidence (automated inference based on similarity to consensus sequences; gene expression analysis). PMID 11121068
    activator when bound to Pasp, site cttcccctctTGCACCAAAACTGCACTacgctgcaca at -109.0 from the transcription start; weak evidence (automated inference based on similarity to consensus sequences; gene expression analysis). PMID 11121068
- rutABCDEFG (promoter rutAp, sigma54): rutA, pyrimidine monooxygenase RutA; rutB, ureidoacrylate amidohydrolase; rutC, 3-aminoacrylate deaminase; rutD, putative aminoacrylate hydrolase RutD; rutE, probable malonic semialdehyde reductase; rutF, FMN reductase RutF; rutG, pyrimidine:H+ symporter
    activator when bound to phosphorylated dimer at -124.0 from the transcription start; strong evidence (high-throughput 3d-seq dna-protein interaction mapping evidence; automated inference based on similarity to consensus sequences; gene expression analysis; chip-seq evidence used in manual assertion). PMID 11121068, 28061857, 35650286
    activator when bound to phosphorylated dimer at -145.0 from the transcription start; strong evidence (high-throughput 3d-seq dna-protein interaction mapping evidence; automated inference based on similarity to consensus sequences; gene expression analysis; chip-seq evidence used in manual assertion). PMID 11121068, 28061857, 35650286
- yhdWXYZ (promoter yhdWp, sigma54): yhdW, putative ABC transporter periplasmic binding protein YhdW; yhdX, putative ABC transporter membrane subunit YhdX; yhdY, putative ABC transporter membrane subunit YhdY; yhdZ, putative ABC transporter ATP-binding subunit YhdZ
    activator when bound to phosphorylated dimer at -96.0 from the transcription start; strong evidence (a person inferred or reviewed a computer inference of sequence function based on similarity to a consensus sequence.; chip-exo evidence used in manual assertion; automated inference based on similarity to consensus sequences; gene expression analysis; high-throughput rna-seq evidence; chip-seq evidence used in manual assertion). PMID 11121068, 36685725, 28061857
    activator when bound to phosphorylated dimer at -126.0 from the transcription start; strong evidence (a person inferred or reviewed a computer inference of sequence function based on similarity to a consensus sequence.; chip-exo evidence used in manual assertion; automated inference based on similarity to consensus sequences; gene expression analysis; high-throughput rna-seq evidence; chip-seq evidence used in manual assertion). PMID 11121068, 36685725, 28061857
- patA (promoter patAp, sigma38): patA, putrescine aminotransferase
    activator when bound to phosphorylated dimer, site atccgggtgaCGCACCATGTTGTGCGGctgcccttgt at -543.0 from the transcription start; weak evidence (automated inference based on similarity to consensus sequences; inferred from expression pattern). PMID 9813115
    activator when bound to phosphorylated dimer at -193.0 from the transcription start; strong evidence (automated inference based on similarity to consensus sequences; a person inferred or reviewed a computer inference of sequence function based on similarity to a consensus sequence.; chip-exo evidence used in manual assertion; gene expression analysis; chip-seq evidence used in manual assertion). PMID 12617754, 23531166, 28061857, 36685725
    activator when bound to phosphorylated dimer at -171.0 from the transcription start; strong evidence (automated inference based on similarity to consensus sequences; a person inferred or reviewed a computer inference of sequence function based on similarity to a consensus sequence.; chip-exo evidence used in manual assertion; gene expression analysis; chip-seq evidence used in manual assertion). PMID 12617754, 23531166, 28061857, 36685725
- relA (promoter relAp4, sigma54): relA, GDP/GTP pyrophosphokinase
    activator when bound to Pasp; strong evidence (binding of purified proteins; high-throughput 3d-seq dna-protein interaction mapping evidence; gene expression analysis). PMID 24947454, 35650286
- rseD-rpoE-rseABC (promoter rseDp2, sigma70): rseD, rpoE leader peptide; rpoE, RNA polymerase sigma factor RpoE; rseA, anti-sigma-E factor RseA; rseB, anti-sigma factor stabilizing protein RseB; rseC, regulatory protein RseC
    activator when bound to Pasp, site ttggtcagcaTAGCATCATGTTGTGCGGataaacacct at -33.5 from the transcription start; strong evidence (a person inferred or reviewed a computer inference of sequence function based on similarity to a consensus sequence.; binding of purified proteins). PMID 27629414
- patA (promoter patAp2, sigma54): patA, putrescine aminotransferase
    activator when bound to phosphorylated dimer, site atccgggtgaCGCACCATGTTGTGCGGctgcccttgt at -543.0 from the transcription start; weak evidence (automated inference based on similarity to consensus sequences; inferred from expression pattern). PMID 9813115
    activator when bound to phosphorylated dimer at -171.0 from the transcription start; strong evidence (automated inference based on similarity to consensus sequences; a person inferred or reviewed a computer inference of sequence function based on similarity to a consensus sequence.; chip-exo evidence used in manual assertion; gene expression analysis; high-throughput rna-seq evidence; chip-seq evidence used in manual assertion). PMID 12617754, 23531166, 36685725, 28061857
    activator when bound to phosphorylated dimer at -193.0 from the transcription start; strong evidence (automated inference based on similarity to consensus sequences; a person inferred or reviewed a computer inference of sequence function based on similarity to a consensus sequence.; chip-exo evidence used in manual assertion; gene expression analysis; high-throughput rna-seq evidence; chip-seq evidence used in manual assertion). PMID 12617754, 23531166, 36685725, 28061857
- rseD-rpoE-rseABC (promoter rseDp1, sigma54): rseD, rpoE leader peptide; rpoE, RNA polymerase sigma factor RpoE; rseA, anti-sigma-E factor RseA; rseB, anti-sigma factor stabilizing protein RseB; rseC, regulatory protein RseC
    activator when bound to Pasp, site ttggtcagcaTAGCATCATGTTGTGCGGataaacacct at -33.5 from the transcription start; strong evidence (a person inferred or reviewed a computer inference of sequence function based on similarity to a consensus sequence.; binding of purified proteins). PMID 27629414
-  (promoter crlp2, sigma54): 
    activator when bound to Pasp; weak evidence (gene expression analysis). PMID 24474781
- yeaE: yeaE, methylglyoxal reductase YeaE
    repressor when bound to phosphorylated dimer, site cgccctgtttTGCATTACGGTGGTGCAATacctgggagg at -25.0 from the first gene; strong evidence (a person inferred or reviewed a computer inference of sequence function based on similarity to a consensus sequence.; chip-exo evidence used in manual assertion; high-throughput rna-seq evidence; chip-seq evidence used in manual assertion). PMID 36685725, 28061857
    repressor when bound to phosphorylated dimer, site gggcattttgTGCATAAAAACAGGGCGTCacgccctgtt at -55.0 from the first gene; strong evidence (a person inferred or reviewed a computer inference of sequence function based on similarity to a consensus sequence.; chip-exo evidence used in manual assertion; high-throughput rna-seq evidence; chip-seq evidence used in manual assertion). PMID 36685725, 28061857
    repressor when bound to phosphorylated dimer, site aaattctgatAATGCATCTTTCCAGGGCAttttgtgcat at -79.0 from the first gene; strong evidence (a person inferred or reviewed a computer inference of sequence function based on similarity to a consensus sequence.; chip-exo evidence used in manual assertion; high-throughput rna-seq evidence; chip-seq evidence used in manual assertion). PMID 36685725, 28061857
- yeaE (promoter yeaEp, sigma70): yeaE, methylglyoxal reductase YeaE
    repressor when bound to phosphorylated dimer, site cacgccctgtTTTGCATTACGGTGGTGCAatacctggga at 62.0 from the transcription start; strong evidence (a person inferred or reviewed a computer inference of sequence function based on similarity to a consensus sequence.; chip-exo evidence used in manual assertion; high-throughput rna-seq evidence; chip-seq evidence used in manual assertion). PMID 36685725, 28061857
- hisJ: hisJ, histidine ABC transporter periplasmic binding protein
    activator when bound to phosphorylated dimer, site ccaggtttgtTGCACTATCGTGGTGCATTgaaatgcata at -153.0 from the first gene; strong evidence (a person inferred or reviewed a computer inference of sequence function based on similarity to a consensus sequence.; chip-exo evidence used in manual assertion; high-throughput rna-seq evidence; chip-seq evidence used in manual assertion). PMID 36685725, 24947454, 28061857
- glnAZ (promoter glnAp1, sigma70): glnA, glutamine synthetase; glnZ, small regulatory RNA GlnZ
    repressor when bound to Pasp, site tgcgcatgatAACGCCTTTTAGGGGCAatttaaaagt at 71.0 from the transcription start; weak evidence (a person inferred or reviewed a computer inference of sequence function based on similarity to a consensus sequence.; high-throughput 3d-seq dna-protein interaction mapping evidence; gene expression analysis; northern blot for expression pattern analysis evidence). PMID 12453212, 2858855, 36062564, 35650286
    repressor when bound to Pasp, site ggtgcagcccTTTTGCACGATGGTGCGcatgataacg at 48.0 from the transcription start; strong evidence (a person inferred or reviewed a computer inference of sequence function based on similarity to a consensus sequence.; site mutation; high-throughput 3d-seq dna-protein interaction mapping evidence; gene expression analysis; northern blot for expression pattern analysis evidence). PMID 12453212, 2858855, 36062564, 35650286
    repressor when bound to Pasp, site ttggtgcaacATTCACATCGTGGTGCAgcccttttgc at 27.0 from the transcription start; confirmed evidence (a person inferred or reviewed a computer inference of sequence function based on similarity to a consensus sequence.; high-throughput 3d-seq dna-protein interaction mapping evidence; binding of purified proteins; site mutation; gene expression analysis; northern blot for expression pattern analysis evidence). PMID 12453212, 2858855, 36062564, 35650286, 2571609, 3304660
    repressor when bound to Pasp, site caaaggtcatTGCACCAACATGGTGCTtaatgtttcc at -25.0 from the transcription start; confirmed evidence (a person inferred or reviewed a computer inference of sequence function based on similarity to a consensus sequence.; site mutation; binding of purified proteins; high-throughput 3d-seq dna-protein interaction mapping evidence; chip-exo evidence used in manual assertion; gene expression analysis; northern blot for expression pattern analysis evidence). PMID 2571609, 2858855, 36062564, 2871943, 3304660, 35650286, 36685725
    repressor when bound to Pasp, site tttccattgaAGCACTATATTGGTGCAacattcacat at 8.0 from the transcription start; confirmed evidence (a person inferred or reviewed a computer inference of sequence function based on similarity to a consensus sequence.; site mutation; binding of purified proteins; high-throughput 3d-seq dna-protein interaction mapping evidence; chip-exo evidence used in manual assertion; gene expression analysis; northern blot for expression pattern analysis evidence). PMID 2571609, 2858855, 36062564, 2871943, 3304660, 35650286, 36685725
- glnLG (promoter glnLp, sigma70): glnL, protein histidine kinase NtrB; glnG, DNA-binding transcriptional dual regulator NtrC
    repressor when bound to phosphorylated dimer at 3.0 from the transcription start; confirmed evidence (a person inferred or reviewed a computer inference of sequence function based on similarity to a consensus sequence.; high-throughput 3d-seq dna-protein interaction mapping evidence; binding of purified proteins; site mutation; chip-seq evidence used in manual assertion). PMID 6148334, 24947454, 28061857, 2865194, 35650286
- glnK-amtB (promoter glnKp, sigma54): glnK, nitrogen regulatory protein PII-2; amtB, ammonium transporter
    activator when bound to phosphorylated dimer at -87.0 from the transcription start; weak evidence (high-throughput 3d-seq dna-protein interaction mapping evidence; a person inferred or reviewed a computer inference of sequence function based on similarity to a consensus sequence.; chip-seq evidence used in manual assertion; high-throughput genomic selex-chip evidence). PMID 8843440, 28061857, 34787538, 35650286
- nac: nac, DNA-binding transcriptional dual regulator Nac
    activator when bound to phosphorylated dimer, site tattgggtaaTGAACCATCGTGGTGCATAccctcctttt at -196.0 from the first gene; strong evidence (a person inferred or reviewed a computer inference of sequence function based on similarity to a consensus sequence.; chip-exo evidence used in manual assertion; high-throughput rna-seq evidence; chip-seq evidence used in manual assertion). PMID 36685725, 9495755, 28061857
- glnHPQ (promoter glnHp2, sigma54): glnH, L-glutamine ABC transporter periplasmic binding protein; glnP, L-glutamine ABC transporter membrane subunit; glnQ, L-glutamine ABC transporter ATP binding subunit
    activator when bound to phosphorylated dimer at -122.0 from the transcription start; strong evidence (a person inferred or reviewed a computer inference of sequence function based on similarity to a consensus sequence.; binding of purified proteins; high-throughput 3d-seq dna-protein interaction mapping evidence; chip-seq evidence used in manual assertion; high-throughput genomic selex-chip evidence). PMID 2000372, 28061857, 34787538, 35650286
    activator when bound to phosphorylated dimer at -109.0 from the transcription start; strong evidence (a person inferred or reviewed a computer inference of sequence function based on similarity to a consensus sequence.; binding of purified proteins; high-throughput 3d-seq dna-protein interaction mapping evidence; chip-seq evidence used in manual assertion; high-throughput genomic selex-chip evidence). PMID 2000372, 28061857, 34787538, 35650286
    repressor when bound to phosphorylated dimer at -79.0 from the transcription start; strong evidence (a person inferred or reviewed a computer inference of sequence function based on similarity to a consensus sequence.; binding of purified proteins; high-throughput 3d-seq dna-protein interaction mapping evidence; chip-seq evidence used in manual assertion; high-throughput genomic selex-chip evidence). PMID 2000372, 28061857, 34787538, 35650286
    repressor when bound to phosphorylated dimer at -135.0 from the transcription start; strong evidence (a person inferred or reviewed a computer inference of sequence function based on similarity to a consensus sequence.; binding of purified proteins; high-throughput 3d-seq dna-protein interaction mapping evidence; chip-seq evidence used in manual assertion; high-throughput genomic selex-chip evidence). PMID 2000372, 28061857, 34787538, 35650286
- glnAZ (promoter glnAp2, sigma54): glnA, glutamine synthetase; glnZ, small regulatory RNA GlnZ
    activator when bound to phosphorylated dimer, site ttggtgcaacATTCACATCGTGGTGCAgcccttttgc at -89.0 from the transcription start; confirmed evidence (a person inferred or reviewed a computer inference of sequence function based on similarity to a consensus sequence.; high-throughput 3d-seq dna-protein interaction mapping evidence; binding of purified proteins; site mutation; gene expression analysis; northern blot for expression pattern analysis evidence; chip-seq evidence used in manual assertion; high-throughput genomic selex-chip evidence). PMID 12453212, 1943993, 2571609, 2858855, 3304660, 36062564, 28061857, 34787538, 35650286
    activator when bound to phosphorylated dimer, site ggtgcagcccTTTTGCACGATGGTGCGcatgataacg at -68.0 from the transcription start; confirmed evidence (a person inferred or reviewed a computer inference of sequence function based on similarity to a consensus sequence.; site mutation; high-throughput 3d-seq dna-protein interaction mapping evidence; gene expression analysis; northern blot for expression pattern analysis evidence; chip-seq evidence used in manual assertion; high-throughput genomic selex-chip evidence). PMID 12453212, 2858855, 36062564, 28061857, 34787538, 35650286
    activator when bound to phosphorylated dimer, site tgcgcatgatAACGCCTTTTAGGGGCAatttaaaagt at -45.0 from the transcription start; strong evidence (a person inferred or reviewed a computer inference of sequence function based on similarity to a consensus sequence.; high-throughput 3d-seq dna-protein interaction mapping evidence; gene expression analysis; northern blot for expression pattern analysis evidence; chip-seq evidence used in manual assertion; high-throughput genomic selex-chip evidence). PMID 12453212, 2858855, 36062564, 28061857, 34787538, 35650286
    activator when bound to phosphorylated dimer, site tttccattgaAGCACTATATTGGTGCAacattcacat at -108.0 from the transcription start; confirmed evidence (a person inferred or reviewed a computer inference of sequence function based on similarity to a consensus sequence.; site mutation; binding of purified proteins; high-throughput 3d-seq dna-protein interaction mapping evidence; chip-exo evidence used in manual assertion; gene expression analysis; northern blot for expression pattern analysis evidence; high-throughput rna-seq evidence; chip-seq evidence used in manual assertion; high-throughput genomic selex-chip evidence). PMID 2571609, 2871943, 3304660, 36062564, 36685725, 28061857, 34787538, 35650286, 2858855
    activator when bound to phosphorylated dimer, site caaaggtcatTGCACCAACATGGTGCTtaatgtttcc at -140.0 from the transcription start; confirmed evidence (a person inferred or reviewed a computer inference of sequence function based on similarity to a consensus sequence.; site mutation; binding of purified proteins; high-throughput 3d-seq dna-protein interaction mapping evidence; chip-exo evidence used in manual assertion; gene expression analysis; northern blot for expression pattern analysis evidence; high-throughput rna-seq evidence; chip-seq evidence used in manual assertion; high-throughput genomic selex-chip evidence). PMID 1943993, 2571609, 3304660, 36062564, 36685725, 28061857, 34787538, 2858855, 2871943, 35650286
- cbl: cbl, DNA-binding transcriptional activator Cbl
    activator when bound to phosphorylated dimer; weak evidence (gene expression analysis). PMID 11121068
- yeaGH (promoter yeaGp1, sigma54): yeaG, protein kinase YeaG; yeaH, DUF444 domain-containing protein YeaH
    activator when bound to Pasp; weak evidence (gene expression analysis). PMID 11121068
- potFGHI (promoter potFp1, sigma54): potF, putrescine ABC transporter periplasmic binding protein; potG, putrescine ABC transporter ATP binding subunit; potH, putrescine ABC transporter membrane subunit PotH; potI, putrescine ABC transporter membrane subunit PotI
    activator when bound to Pasp; weak evidence (gene expression analysis). PMID 11121068
- astCADBE (promoter astCp2, sigma54): astC, succinylornithine transaminase; astA, arginine N-succinyltransferase; astD, aldehyde dehydrogenase; astB, N-succinylarginine dihydrolase; astE, succinylglutamate desuccinylase
    activator when bound to Pasp, site gttgttaatgATGTCAACGATGGCGCAaaaaatgccc at -275.0 from the transcription start; strong evidence (automated inference based on similarity to consensus sequences; binding of purified proteins; gene expression analysis). PMID 12003934
    activator when bound to Pasp, site gcgcaaaaaaTGCCCGCTTTTGGTGCGcgctgcgtca at -253.0 from the transcription start; strong evidence (automated inference based on similarity to consensus sequences; binding of purified proteins; gene expression analysis). PMID 12003934
    activator when bound to Pasp, site tggtgcgcgcTGCGTCAGAATGGCGCAgtaatttcca at -233.0 from the transcription start; strong evidence (automated inference based on similarity to consensus sequences; binding of purified proteins; gene expression analysis). PMID 12003934
